aminotransferase
KEGG ortholog K14270
Symbol: ACS10_12

Functional classification
- KEGG Orthology (KO) > Brite Hierarchies > Protein families: metabolism > Amino acid related enzymes
- Amino acid related enzymes > Aminotransferase (transaminase) > Class I

Genes in model organisms
- Arabidopsis thaliana (thale cress): ACS10, ACS12
- Oryza sativa japonica (Japanese rice): 4340002

References
- Yamagami T et al. Biochemical diversity among the 1-amino-cyclopropane-1-carboxylate synthase isozymes encoded by the Arabidopsis gene family. J Biol Chem 278:49102-12 (2003) PMID:12968022
